Nociceptin
Mus musculus, Comparative Toxicogenomics Database, MeSH D000097629

Nociceptin binds to protein:
- Oprl1 (PMID 20359694)
